Methylene Chloride
Mus musculus, Comparative Toxicogenomics Database, MeSH D008752

Methylene Chloride results in decreased expression of mRNA:
- Ar, Atf5, Bach2, Bmal1, Bnc1, Clock, Creb3l1, Creb3l2, Crem, Cry1, Cux1, Cux2, Elf1, Esr1, Fos, Foxa1, Id3, Irf5, Irf6, Klf13, Mysm1, Nampt, Ncor1, Nfil3, Npas2, Nr3c1, Nrdc, Onecut2, Pias1, Ppard, Ppargc1a, Rfx4, Rora, Rreb1, Sall1, Stat5a, Stat5b, Zbtb22, Zbtb41, Zfhx4, Zfp266, Zfp451, Zfp647, Zfp715, Zfp869, Zfp979, Zscan12 (PMID 28392392)

Methylene Chloride results in increased expression of mRNA:
- Bcl6, Bhlhe40, Cebpb, Cry2, Csde1, Dbp, Foxo3, Hes6, Hlf, Jun, Junb, Mafb, Nr1d1, Nr1d2, Nr2f6, Per3, Sp3, Tef, Trps1, Wee1, Zfp119a, Zfp119b, Zfp229, Zfp260, Zfp354b, Zfp37, Zfp386, Zfp445, Zfp51, Zfp52, Zfp53, Zfp54, Zfp58, Zfp62, Zfp68, Zfp708, Zfp74, Zfp758, Zfp760, Zfp930, Zfp932, Zfp948, Zfp955a, Zfp959, Zhx1, Zmat1 (PMID 28392392)

Methylene Chloride affects the expression of mRNA:
- Cyp1a2, Cyp2c29, Cyp2c50, Cyp2c54, Cyp2j5, Cyp51, Dhcr24, Ebp, Egr1, Fdft1, Fdps, Hsd17b7, Idi1, Lss, Mvd, Mvk, Pmvk, Zfp260, Zfp758, Zfp943, Zfp946, Zhx1 (PMID 28392392)

Methylene Chloride affects the expression of protein:
- Ndufs3, Sdhb, Sdhd (PMID 30240022)

Methylene Chloride results in increased expression of protein:
- Ndufb8, Sdhc (PMID 30240022)

Methylene Chloride results in increased activity of protein:
- Nfe2l2, Stat5b (PMID 30114225)

Methylene Chloride results in decreased expression of protein:
- mt-Co1 (PMID 30240022)

Methylene Chloride results in increased mutagenesis of gene:
- Ctnnb1 (PMID 10467420)

Interactions in context:
- [[Particulate Matter co-treated with Methylene Chloride] results in increased abundance of Polycyclic Aromatic Hydrocarbons] which affects the expression of AKT1 mRNA (PMID 29335169)
- [[Particulate Matter co-treated with Methylene Chloride] results in increased abundance of Polycyclic Aromatic Hydrocarbons] which affects the expression of BCL2 mRNA (PMID 29335169)
- [[Particulate Matter co-treated with Methylene Chloride] results in increased abundance of Polycyclic Aromatic Hydrocarbons] which results in increased expression of CASP1 mRNA (PMID 29335169)
- [Methylene Chloride co-treated with Biliverdine] inhibits the reaction [[Lipopolysaccharides co-treated with Galactosamine] results in increased activity of CASP3 protein] (PMID 15486963)
- Methylene Chloride inhibits the reaction [[Lipopolysaccharides co-treated with Galactosamine] results in increased activity of CASP3 protein] (PMID 15486963)
- [Lipopolysaccharides co-treated with Methylene Chloride] results in increased activity of CAT protein (PMID 15563889)
- [[Particulate Matter co-treated with Methylene Chloride] results in increased abundance of Polycyclic Aromatic Hydrocarbons] which results in decreased expression of CAT mRNA (PMID 29335169)
- [propylene dichloride co-treated with Methylene Chloride] affects the expression of COX1 protein (PMID 30240022)
- [[Particulate Matter co-treated with Methylene Chloride] results in increased abundance of Polycyclic Aromatic Hydrocarbons] which results in increased expression of CYP1A1 mRNA (PMID 29335169)
- [[Particulate Matter co-treated with Methylene Chloride] results in increased abundance of Polycyclic Aromatic Hydrocarbons] which results in increased expression of CYP2E1 mRNA (PMID 29335169)
- [[Particulate Matter co-treated with Methylene Chloride] results in increased abundance of Polycyclic Aromatic Hydrocarbons] which results in decreased expression of GCLC mRNA (PMID 29335169)
- [[Particulate Matter co-treated with Methylene Chloride] results in increased abundance of Polycyclic Aromatic Hydrocarbons] which affects the expression of GPX1 mRNA (PMID 29335169)
- [Lipopolysaccharides co-treated with Methylene Chloride] results in increased activity of GSR protein (PMID 15563889)
- GSTT1 protein affects the metabolism of and results in increased activity of Methylene Chloride (PMID 15683365, 8761485)
- GSTT1 protein affects the metabolism of Methylene Chloride (PMID 17827337, 8670055, 9854036)
- [GSTT1 protein affects the metabolism of Methylene Chloride] which results in increased abundance of Formaldehyde (PMID 16765633)
- [[Particulate Matter co-treated with Methylene Chloride] results in increased abundance of Polycyclic Aromatic Hydrocarbons] which affects the expression of HMOX1 mRNA (PMID 29335169)
- [Methylene Chloride co-treated with Biliverdine] inhibits the reaction [[Lipopolysaccharides co-treated with Galactosamine] results in increased expression of IFNG protein] (PMID 15486963)
- [Methylene Chloride co-treated with Biliverdine] inhibits the reaction [[Lipopolysaccharides co-treated with Galactosamine] results in increased expression of IL10 protein] (PMID 15486963)
- [[Particulate Matter co-treated with Methylene Chloride] results in increased abundance of Polycyclic Aromatic Hydrocarbons] which results in increased expression of IL1RN mRNA (PMID 29335169)
- [Methylene Chloride co-treated with Biliverdine] inhibits the reaction [[Lipopolysaccharides co-treated with Galactosamine] results in increased expression of IL6 protein] (PMID 15486963)
- Methylene Chloride affects the activity of and affects the expression of MGST1 protein (PMID 30240022)
- [propylene dichloride co-treated with Methylene Chloride] affects the activity of and affects the expression of MGST1 protein (PMID 30240022)
- [[Particulate Matter co-treated with Methylene Chloride] results in increased abundance of Polycyclic Aromatic Hydrocarbons] which affects the expression of MT2 mRNA (PMID 29335169)
- [propylene dichloride co-treated with Methylene Chloride] results in decreased expression of NDUFS3 protein (PMID 30240022)
- [[Particulate Matter co-treated with Methylene Chloride] results in increased abundance of Polycyclic Aromatic Hydrocarbons] which affects the expression of NFE2L2 mRNA (PMID 29335169)
- Methylene Chloride inhibits the reaction [Lipopolysaccharides results in increased expression of NOS2 mRNA] (PMID 15563889)
- Methylene Chloride inhibits the reaction [Lipopolysaccharides results in increased expression of NOS2 protein] (PMID 15563889)
- [[Particulate Matter co-treated with Methylene Chloride] results in increased abundance of Polycyclic Aromatic Hydrocarbons] which results in increased expression of NOS2 mRNA (PMID 29335169)
- [[Particulate Matter co-treated with Methylene Chloride] results in increased abundance of Polycyclic Aromatic Hydrocarbons] which affects the expression of NQO1 mRNA (PMID 29335169)
- [propylene dichloride co-treated with Methylene Chloride] affects the expression of SDHB protein (PMID 30240022)
- [propylene dichloride co-treated with Methylene Chloride] affects the expression of SDHC protein (PMID 30240022)
- [propylene dichloride co-treated with Methylene Chloride] affects the expression of SDHD protein (PMID 30240022)
- [[Particulate Matter co-treated with Methylene Chloride] results in increased abundance of Polycyclic Aromatic Hydrocarbons] which results in decreased expression of SOD1 mRNA (PMID 29335169)
- [[Particulate Matter co-treated with Methylene Chloride] results in increased abundance of Polycyclic Aromatic Hydrocarbons] which results in decreased expression of SOD2 mRNA (PMID 29335169)
- [Methylene Chloride co-treated with Biliverdine] inhibits the reaction [[Lipopolysaccharides co-treated with Galactosamine] results in increased expression of TNF protein] (PMID 15486963)
- [propylene dichloride co-treated with Methylene Chloride] affects the expression of UQCRC2 protein (PMID 30240022)

Effects on cell and tissue processes:
- [propylene dichloride co-treated with Methylene Chloride] affects ATP metabolic process, in Liver (PMID 30240022)
- Methylene Chloride affects circadian regulation of gene expression, in Blood (PMID 28392392)
- [[Particulate Matter co-treated with Methylene Chloride] results in increased abundance of Polycyclic Aromatic Hydrocarbons] which results in decreased lipid oxidation, in Liver (PMID 29335169)
- [[[Particulate Matter co-treated with Methylene Chloride] results in increased abundance of Polycyclic Aromatic Hydrocarbons] which results in decreased lipid oxidation] which results in decreased abundance of Malondialdehyde, in Liver (PMID 29335169)
- [[Particulate Matter co-treated with Methylene Chloride] results in increased abundance of Polycyclic Aromatic Hydrocarbons] which results in increased lipid oxidation, in Lung (PMID 29335169)
- [[[Particulate Matter co-treated with Methylene Chloride] results in increased abundance of Polycyclic Aromatic Hydrocarbons] which results in increased lipid oxidation] which results in increased abundance of Malondialdehyde, in Lung (PMID 29335169)
- [[Particulate Matter co-treated with Methylene Chloride] results in increased abundance of Polycyclic Aromatic Hydrocarbons] which results in increased positive regulation of cellular extravasation, in Lung, Leukocytes (PMID 29335169)
- [[Particulate Matter co-treated with Methylene Chloride] results in increased abundance of Polycyclic Aromatic Hydrocarbons] which results in increased positive regulation of inflammatory response, in Liver (PMID 29335169)
- [[Particulate Matter co-treated with Methylene Chloride] results in increased abundance of Polycyclic Aromatic Hydrocarbons] which results in increased positive regulation of inflammatory response, in Lung (PMID 29335169)
- [[Particulate Matter co-treated with Methylene Chloride] results in increased abundance of Polycyclic Aromatic Hydrocarbons] which results in increased positive regulation of neutrophil extravasation, in Lung, Neutrophils (PMID 29335169)
- Methylene Chloride results in increased response to carbon monoxide, in Blood (PMID 28392392)
